MNXR114481: ATP:(S)-4,5-dihydroxypentane-2,3-dione 5-phosphotransferase

Reaction: (2S)-2-hydroxy-3,4-dioxopentyl phosphate (MNXM101151) + H(+) (MNXM1) + ADP (MNXM40333) = (S)-4,5-dihydroxypentane-2,3-dione (MNXM1108056) + ATP (MNXM3)
Mass and charge balanced.
EC numbers: 2.7.1.189 (autoinducer-2 kinase)

The same reaction in each source database:
- KEGG R11183 (ATP:(S)-4,5-dihydroxypentane-2,3-dione 5-phosphotransferase): ATP + (S)-4,5-Dihydroxypentane-2,3-dione <=> ADP + (4S)-4-Hydroxy-5-phosphooxypentane-2,3-dione
- MetaCyc RXN0-5461: autoinducer 2 + ATP => H+ + (2S)-2-hydroxy-3,4-dioxopentyl phosphate + ADP
- Rhea 15377: (S)-4,5-dihydroxypentane-2,3-dione + ATP = (2S)-2-hydroxy-3,4-dioxopentyl phosphate + ADP + H(+)
- ModelSEED rxn26350 (RXN0-5461.c): ATP + 4-5-dihydroxy-2-3-pentanedione = ADP + H+ + 4-hydroxy-2,3-pentanedione-5-phosphate
